Pathway: AMP biosynthesis via de novo pathway
Organism: Bacillus thuringiensis (strain Al Hakam)

Class: Purine metabolism

Sub-pathway: AMP from IMP
Step 1 of 2: Adenylosuccinate synthetase, gene purA (BALH_4974), UniProt A0RLP6, EC 6.3.4.4
  IMP + L-aspartate + GTP = N(6)-(1,2-dicarboxyethyl)-AMP + GDP + phosphate + 2 H(+) [RHEA:15753]
  Cofactors: Mg(2+)
  Location: Cytoplasm
  Function: Plays an important role in the de novo pathway of purine nucleotide biosynthesis. Catalyzes the first committed step in the biosynthesis of AMP from IMP.
  Evidence for the pathway: by sequence model
